CTP biosynthesis via de novo pathway in Rickettsia conorii (strain ATCC VR-613 / Malish 7)

Class: Pyrimidine metabolism

Sub-pathway: UDP from UMP (UMPK route)
Step 1 of 1: Uridylate kinase, gene pyrH (RC0198), UniProt Q92J71, EC 2.7.4.22
  UMP + ATP = UDP + ADP [RHEA:24400]
  Regulation: Inhibited by UTP.
  Location: Cytoplasm
  Evidence for the pathway: by sequence model

Sub-pathway: CTP from UDP
Step 2 of 2: CTP synthase, gene pyrG (RC0523), UniProt Q92I97, EC 6.3.4.2
  UTP + L-glutamine + ATP + H2O = CTP + L-glutamate + ADP + phosphate + 2 H(+) [RHEA:26426]
  L-glutamine + H2O = L-glutamate + NH4(+) [RHEA:15889]
  UTP + NH4(+) + ATP = CTP + ADP + phosphate + 2 H(+) [RHEA:16597]
  Regulation: Allosterically activated by GTP, when glutamine is the substrate; GTP has no effect on the reaction when ammonia is the substrate. The allosteric effector GTP functions by stabilizing the protein conformation that binds the tetrahedral intermediate(s) formed during glutamine hydrolysis. Inhibited by the product CTP, via allosteric rather than competitive inhibition.
  Evidence for the pathway: by sequence model
